A compound

## Properties
- Formula: (C52H97N16O13R)2. 5H2SO4

## Pathways
- ABC transporters (map02010)
- Two-component system (map02020)

The compound described above: Colistin sulfate
KEGG compound C13768

## Comment
- Colistin A (R = CH3)
- Colistin B (R = H)
- Same as: D02138

## Cross-references
- CAS: 1264-72-8
- PubChem: 7846929
- ChEBI: 37943
- J-GLOBAL: J203.505G
